A KEGG ortholog group

Reactions catalysed:
- Long-chain aldehyde + CoA + NADP+ <=> Long-chain acyl-CoA + NADPH + H+ (R02620)

Pathways:
- Cutin, suberine and wax biosynthesis (map00073)
- Biosynthesis of secondary metabolites (map01110)

This ortholog is fatty acyl-CoA reductase.
KEGG ortholog K28140
Symbol: acr1
EC: 1.2.1.-

Cross-references:
- COG: COG0300

References:
- Reiser S and Somerville C. Isolation of mutants of Acinetobacter calcoaceticus deficient in wax ester  synthesis and complementation of one mutation with a gene encoding a fatty acyl  coenzyme A reductase. J Bacteriol 179:2969-75 (1997) PMID:9139916
